HLX: innate immunity interactions
Curated in InnateDB. Organism: Homo sapiens.

- EGR1 interacts with HLX (physical association; HLX dna). chromatin immunoprecipitation assay, prostate cancer cell line, PMID 19032775